O-antigen biosynthesis (BRENDA pathway; reactions matched in BKMS-react)

1. UDP-alpha-D-galactose + alpha-L-Fuc-(1->2)-beta-D-Gal-(1->3)-alpha-D-GalNAc-(1->3)-alpha-D-GalNAc-diphospho-ditrans,octacis-undecaprenol = UDP + alpha-D-Gal-(1->3)-(alpha-L-Fuc-(1->2))-beta-D-Gal-(1->3)-alpha-D-GalNAc-(1->3)-alpha-D-GalNAc-diphospho-ditrans,octacis-undecaprenol
   enzyme: UDP-Gal:alpha-L-Fuc-1,2-beta-Gal-1,3-alpha-GalNAc-1,3-alpha-GalNAc-diphosphoundecaprenol alpha-1,3-galactosyltransferase (EC 2.4.1.309)
   note: natural substrates
   ids: MetaCyc RXN-14563; BRENDA BR50658
2. UDP-alpha-D-galactose + alpha-D-GalNAc-(1->3)-alpha-D-GalNAc-diphospho-ditrans,octacis-undecaprenol = UDP + beta-D-Gal-(1->3)-alpha-D-GalNAc-(1->3)-alpha-D-GalNAc-diphospho-ditrans,octacis-undecaprenol
   enzyme: N-acetylgalactosaminide beta-1,3-galactosyltransferase (EC 2.4.1.122) [Homo sapiens C1GALT1; Mus musculus C1galt1]
   note: natural substrates
   ids: MetaCyc RXN-14561; BRENDA BS422083
3. N-acetyl-alpha-D-glucosaminyl-diphospho-ditrans,octacis-undecaprenol = N-acetyl-alpha-D-galactosaminyl-diphospho-ditrans,octacis-undecaprenol
   enzyme: N-acetyl-alpha-D-glucosaminyl-diphospho-ditrans,octacis-undecaprenol 4-epimerase (EC 5.1.3.26)
   note: natural substrates
   ids: MetaCyc RXN-14572; BRENDA BR50723
4. UDP-N-acetyl-alpha-D-galactosamine + N-acetyl-alpha-D-galactosaminyl-diphospho-ditrans,octacis-undecaprenol = UDP + alpha-D-GalNAc-(1->3)-alpha-D-GalNAc-diphospho-ditrans,octacis-undecaprenol
   enzyme: UDP-GalNAc:alpha-D-GalNAc-diphosphoundecaprenol alpha-1,3-N-acetylgalactosaminyltransferase (EC 2.4.1.306)
   note: natural substrates
   ids: MetaCyc RXN-14560; BRENDA BR50655
5. GDP-beta-L-fucose + beta-D-Gal-(1->3)-alpha-D-GalNAc-(1->3)-alpha-D-GalNAc-diphospho-ditrans,octacis-undecaprenol = GDP + alpha-L-Fuc-(1->2)-beta-D-Gal-(1->3)-alpha-D-GalNAc-(1->3)-alpha-D-GalNAc-diphospho-ditrans,octacis-undecaprenol
   enzyme: GDP-Fuc:beta-D-Gal-1,3-alpha-D-GalNAc-1,3-alpha-GalNAc-diphosphoundecaprenol alpha-1,2-fucosyltransferase (EC 2.4.1.308)
   note: natural substrates
   ids: MetaCyc RXN-14562; BRENDA BR50657
Gene names in square brackets are Swiss-Prot proteins with that EC number.